1-phosphatidylinositol 4,5-bisphosphate phosphodiesterase gamma-1 (PLCG1, UniProt P19174)

Organism: Homo sapiens
Cofactors: Calcium
EC: 3.1.4.11

Function:
Mediates the production of the second messenger molecules diacylglycerol (DAG) and inositol 1,4,5-trisphosphate (IP3). Plays an important role in the regulation of intracellular signaling cascades. Becomes activated in response to ligand-mediated activation of receptor-type tyrosine kinases, such as PDGFRA, PDGFRB, FGFR1, FGFR2, FGFR3 and FGFR4. Plays a role in actin reorganization and cell migration.

Reactions catalysed:
PIP2 + Water => Inositol 1,4,5-trisphosphate + Diacylglycerol
PIP2 + Water => DG + IP3
Phosphatidylinositol-4,5-bisphosphate  => Inositol 1,4,5-trisphosphate
phosphatidylinositol 4,5-diphosphate => 1,2-diacylglycerol
phosphatidylinositol 4,5-diphosphate => Inositol 1,4,5-trisphosphate

Reactions it takes part in:
High affinity immunoglobulin epsilon receptor + Tyrosine-protein kinase SYK => GRB2-associated-binding protein 2 + 1-phosphatidylinositol 4,5-bisphosphate phosphodiesterase gamma-1 + Phosphatidylinositol 3-kinase + Lymphocyte cytosolic protein 2 + Guanine nucleotide exchange factor VAV3 + Linker for activation of T-cells family member 1
Tyrosine-protein kinase BTK + Phosphatidylinositol-3,4,5-trisphosphate => 1-phosphatidylinositol 4,5-bisphosphate phosphodiesterase gamma-1 + Phosphatidylinositol-3,4,5-trisphosphate
Lymphocyte cytosolic protein 2 => Guanine nucleotide exchange factor VAV3 + 1-phosphatidylinositol 4,5-bisphosphate phosphodiesterase gamma-1
Phosphatidylinositol 3-kinase => 1-phosphatidylinositol 4,5-bisphosphate phosphodiesterase gamma-1 + [Pyruvate dehydrogenase [lipoamide]] kinase isozyme 1, mitochondrial + Ras-related C3 botulinum toxin substrate 1
1-phosphatidylinositol 4,5-bisphosphate phosphodiesterase gamma-1 => Inositol 1,4,5-trisphosphate + Mono- and diglycerides
Lysophosphatidic acid receptor 4 => [Lysophosphatidic acid receptor 4:1-phosphatidylinositol 4,5-bisphosphate phosphodiesterase gamma-1]
1-phosphatidylinositol 4,5-bisphosphate phosphodiesterase gamma-1 + Lysophosphatidic acid receptor 4 => NGF-NGFR complex + [Tumor necrosis factor receptor superfamily member 16 (NGFR):DPM2-KLK2-NGF complex] + Lysophosphatidic acid receptor 4 + 1-phosphatidylinositol 4,5-bisphosphate phosphodiesterase gamma-1

Regulation:
1-phosphatidylinositol 4,5-bisphosphate phosphodiesterase gamma-1 activates (+) PIP2
1-phosphatidylinositol 4,5-bisphosphate phosphodiesterase gamma-1 activates (+) phosphatidylinositol 4,5-diphosphate
[Erythropoietin:Erythropoietin receptor:1-phosphatidylinositol 4,5-bisphosphate phosphodiesterase gamma-1:Tyrosine-protein kinase JAK2:Tyrosine-protein phosphatase non-receptor type 6] activates (+) STAT5A homodimer complex
1-phosphatidylinositol 4,5-bisphosphate phosphodiesterase gamma-1 activates (+) [Erythropoietin:Erythropoietin receptor:1-phosphatidylinositol 4,5-bisphosphate phosphodiesterase gamma-1:Tyrosine-protein kinase JAK2:Tyrosine-protein phosphatase non-receptor type 6]
STAT5A homodimer complex activates (+) [Erythropoietin:Erythropoietin receptor:1-phosphatidylinositol 4,5-bisphosphate phosphodiesterase gamma-1:Tyrosine-protein kinase JAK2:Tyrosine-protein phosphatase non-receptor type 6]
[Erythropoietin:Erythropoietin receptor:1-phosphatidylinositol 4,5-bisphosphate phosphodiesterase gamma-1:Tyrosine-protein kinase JAK2:Tyrosine-protein phosphatase non-receptor type 6] activates (+) SHC-transforming protein 1
[P2Y purinoceptor 2:1-phosphatidylinositol 4,5-bisphosphate phosphodiesterase gamma-1] activates (+) PIP2(16:0/20:3(8Z,11Z,14Z))